iMM904: Purine and Pyrimidine Biosynthesis
Organism: Saccharomyces cerevisiae S288C
52 reactions and 49 genes.

1. Adenylate cyclase, EC 4.6.1.1
   ATP => CAMP + Diphosphate  (cytosol)
   Genes: CYR1
   Rhea 15389, 15390; KEGG R00089; MetaNetX MNXR95444

2. 3',5'-cyclic-nucleotide phosphodiesterase, EC 3.1.4.53, 3.1.4.17
   CAMP + H2O => AMP + H+  (cytosol)
   Genes: PDE2 or PDE1
   Rhea 25278, 25280; KEGG R00191; MetaNetX MNXR95886

3. Adenosine monophosphate deaminase, EC 3.5.4.17, 3.5.4.6
   AMP + H2O + H+ => IMP + Ammonium  (cytosol)
   Genes: AMD1
   Rhea 14777, 14779; KEGG R00181; MetaNetX MNXR95824

4. Adenylosuccinate synthase, EC 6.3.4.4
   L-Aspartate + GTP + IMP => N6-(1,2-Dicarboxyethyl)-AMP + GDP + 2 H+ + Phosphate  (cytosol)
   Genes: ADE12
   Rhea 15755, 15756; KEGG R01135; MetaNetX MNXR95495

5. Adenylsuccinate lyase, EC 4.3.2.2
   N6-(1,2-Dicarboxyethyl)-AMP <=> AMP + Fumarate  (cytosol)
   Genes: ADE13
   Rhea 16854, 16853; KEGG R01083; MetaNetX MNXR95493

6. Adenylosuccinate lyase, EC 4.3.2.2
   (S)-2-[5-Amino-1-(5-phospho-D-ribosyl)imidazole-4-carboxamido]succinate <=> 5-Amino-1-(5-Phospho-D-ribosyl)imidazole-4-carboxamide + Fumarate  (cytosol)
   Genes: ADE13
   Rhea 23920, 23923; KEGG R04559; MetaNetX MNXR108966

7. Phosphoribosylaminoimidazolecarboxamide formyltransferase, EC 2.1.2.3
   10-Formyltetrahydrofolate + 5-Amino-1-(5-Phospho-D-ribosyl)imidazole-4-carboxamide <=> 5-Formamido-1-(5-phospho-D-ribosyl)imidazole-4-carboxamide + 5,6,7,8-Tetrahydrofolate  (cytosol)
   Genes: ADE16 or ADE17
   Rhea 22192, 22193; KEGG R04560; MetaNetX MNXR95639

8. IMP cyclohydrolase, EC 2.1.2.3, 3.5.4.10
   H2O + IMP <=> 5-Formamido-1-(5-phospho-D-ribosyl)imidazole-4-carboxamide  (cytosol)
   Genes: ADE16 or ADE17
   Rhea 18446, 18445; KEGG R01127; MetaNetX MNXR100783

9. Fumarate dependent DHORD, EC 1.3.98.1
   (S)-Dihydroorotate + Fumarate => Orotate + Succinate  (cytosol)
   Genes: URA1
   Rhea 30059, 30060; KEGG R01867; MetaNetX MNXR97425

10. Orotate phosphoribosyltransferase, EC 2.4.2.10
   Orotidine 5'-phosphate + Diphosphate <=> Orotate + 5-Phospho-alpha-D-ribose 1-diphosphate  (cytosol)
   Genes: URA5 or URA10
   Rhea 10381, 10383; KEGG R01870; MetaNetX MNXR102231

11. Glutamine phosphoribosyldiphosphate amidotransferase, EC 2.4.2.14
   L-Glutamine + H2O + 5-Phospho-alpha-D-ribose 1-diphosphate => L-Glutamate + Diphosphate + 5-Phospho-beta-D-ribosylamine  (cytosol)
   Genes: ADE4
   Rhea 14905, 14908; KEGG R01072; MetaNetX MNXR100287

12. Phosphoribosylglycinamide synthase, EC 6.3.4.13
   ATP + Glycine + 5-Phospho-beta-D-ribosylamine <=> ADP + N1-(5-Phospho-D-ribosyl)glycinamide + H+ + Phosphate  (cytosol)
   Genes: ADE57
   KEGG R04144; MetaNetX MNXR103139

13. Phosphoribosylglycinamide formyltransferase, EC 2.1.2.2
   10-Formyltetrahydrofolate + N1-(5-Phospho-D-ribosyl)glycinamide => N2-Formyl-N1-(5-phospho-D-ribosyl)glycinamide + H+ + 5,6,7,8-Tetrahydrofolate  (cytosol)
   Genes: ADE8
   Rhea 15053, 15054; KEGG R04325; MetaNetX MNXR99623

14. Phosphoribosylformylglycinamidine synthase, EC 6.3.5.3
   ATP + N2-Formyl-N1-(5-phospho-D-ribosyl)glycinamide + L-Glutamine + H2O => ADP + 2-(Formamido)-N1-(5-phospho-D-ribosyl)acetamidine + L-Glutamate + H+ + Phosphate  (cytosol)
   Genes: ADE6
   Rhea 17132, 17129; MetaNetX MNXR138721

15. Phosphoribosylaminoimidazole synthase, EC 6.3.3.1
   ATP + 2-(Formamido)-N1-(5-phospho-D-ribosyl)acetamidine => ADP + 5-amino-1-(5-phospho-D-ribosyl)imidazole + 2 H+ + Phosphate  (cytosol)
   Genes: ADE57
   Rhea 23033, 23032; MetaNetX MNXR138720

16. Phosphoribosylaminoimidazole carboxylase, EC 4.1.1.21
   5-amino-1-(5-phospho-D-ribosyl)imidazole + CO2 <=> 5-amino-1-(5-phospho-D-ribosyl)imidazole-4-carboxylate + H+  (cytosol)
   Genes: ADE2
   Rhea 10794, 10795; MetaNetX MNXR95646

17. Phosphoribosylaminoimidazolesuccinocarboxamide synthase, EC 6.3.2.6
   5-amino-1-(5-phospho-D-ribosyl)imidazole-4-carboxylate + L-Aspartate + ATP <=> (S)-2-[5-Amino-1-(5-phospho-D-ribosyl)imidazole-4-carboxamido]succinate + ADP + H+ + Phosphate  (cytosol)
   Genes: ADE1
   Rhea 22631, 22628; KEGG R04591; MetaNetX MNXR108987

18. Uracil phosphoribosyltransferase, EC 2.4.2.9
   5-Phospho-alpha-D-ribose 1-diphosphate + Uracil => Diphosphate + UMP  (cytosol)
   Genes: FUR1
   Rhea 13018, 13019; KEGG R00966; MetaNetX MNXR105142

19. IMP dehydrogenase, EC 1.1.1.205
   H2O + IMP + NAD+ => H+ + NADH + Xanthosine 5'-phosphate  (cytosol)
   Genes: IMD2 or IMD3 or YAR075W or IMD4 or YAR073W
   Rhea 11711, 11710; KEGG R01130; MetaNetX MNXR100830

20. GMP synthase, EC 6.3.5.2
   ATP + L-Glutamine + H2O + Xanthosine 5'-phosphate => AMP + L-Glutamate + GMP + 2 H+ + Diphosphate  (cytosol)
   Genes: GUA1
   Rhea 11680, 11682; KEGG R01231; MetaNetX MNXR100384

21. Guanylate kinase (GMP:ATP), EC 2.7.4.8
   ATP + GMP <=> ADP + GDP  (cytosol)
   Genes: GUK1
   Rhea 20783, 20782; KEGG R00332; MetaNetX MNXR100144

22. Guanylate kinase  GMPdATP, EC 2.7.4.8
   DATP + GMP <=> DADP + GDP  (cytosol)
   Genes: GUK1
   MetaNetX MNXR100145

23. Aspartate carbamoyltransferase, EC 2.1.3.2
   L-Aspartate + Carbamoyl phosphate => N-Carbamoyl-L-aspartate + H+ + Phosphate  (cytosol)
   Genes: URA2
   Rhea 20015, 20014; KEGG R01397; MetaNetX MNXR96080

24. Dihydroorotase, EC 3.5.2.3
   (S)-Dihydroorotate + H2O <=> N-Carbamoyl-L-aspartate + H+  (cytosol)
   Genes: URA4 or URA2
   Rhea 24296, 24298; KEGG R01993; MetaNetX MNXR97428

25. ATP adenylyltransferase, EC 2.7.7.53
   ADP + ATP + H+ => P1,P4-Bis(5'-adenosyl) tetraphosphate + Phosphate  (cytosol)
   Genes: APA2
   Rhea 16578, 16579; KEGG R00126; MetaNetX MNXR95435

26. Ap4A hydrolase, EC 3.6.1.41
   P1,P4-Bis(5'-adenosyl) tetraphosphate + H2O <=> 2 ADP + 2 H+  (cytosol)
   Genes: HNT2
   Rhea 24254, 24253; KEGG R00125; MetaNetX MNXR95856

27. ATP adenylyltransferase
   ADP + GTP + H+ => P1 5 adenosyl P4 5 guanosyl tetraphosphate + Phosphate  (cytosol)
   Genes: APA1
   MetaNetX MNXR96126

28. ATP adenylyltransferase, EC 2.7.7.53
   GDP + GTP + H+ => P1,P4-Bis(5'-guanosyl) tetraphosphate + Phosphate  (cytosol)
   Genes: APA1
   MetaNetX MNXR96127

29. Cytosine deaminase, EC 3.5.4.1
   Cytosine + H2O + H+ => Ammonium + Uracil  (cytosol)
   Genes: FCY1
   Rhea 20605, 20606; KEGG R00974; MetaNetX MNXR96927

30. Deoxyuridine phosphorylase, EC 2.4.2.3, 2.4.2.1, 2.4.2.4, 2.4.2.2
   Deoxyuridine + Phosphate <=> 2-Deoxy-D-ribose 1-phosphate + Uracil  (cytosol)
   Genes: PNP1
   Rhea 22825, 22824; KEGG R02484; MetaNetX MNXR97818

31. Thymidine phosphorylase, EC 2.4.2.4, 2.4.2.2
   Phosphate + Thymidine <=> 2-Deoxy-D-ribose 1-phosphate + Thymine  (cytosol)
   Genes: PNP1
   Rhea 16040, 16038; KEGG R01570; MetaNetX MNXR104887

32. YUMP synthetase
   Alpha-D-Ribose 5-phosphate + Uracil <=> H2O + Pseudouridine 5 phosphate  (cytosol)
   Genes: DEG1 or PUS1 or PUS2 or PUS4
   MetaNetX MNXR103310

33. Deoxyguanylate kinase (dGMP:ATP), EC 2.7.4.13, 2.7.4.12, 2.7.4.8
   ATP + DGMP <=> ADP + DGDP  (cytosol)
   Genes: GUK1
   Rhea 12697, 12699; KEGG R02090; MetaNetX MNXR97320

34. CTP synthase  NH3, EC 6.3.4.2
   ATP + Ammonium + UTP => ADP + CTP + 2 H+ + Phosphate  (cytosol)
   Genes: URA7 or URA8
   Rhea 16597, 16599; KEGG R00571; MetaNetX MNXR96944

35. CTP synthase (glutamine), EC 6.3.4.2
   ATP + L-Glutamine + H2O + UTP => ADP + CTP + L-Glutamate + 2 H+ + Phosphate  (cytosol)
   Genes: URA7 or URA8
   Rhea 26427, 26429; KEGG R00573; MetaNetX MNXR96945

36. Dihydoorotic acid  ubiquinone 6   irreversible, EC 1.3.3.1
   (S)-Dihydroorotate [cytosol] + Ubiquinone 6 [mitochondria] => Orotate [cytosol] + Ubiquinol 6 [mitochondria]
   Genes: URA1
   MetaNetX MNXR97420

37. Cytidine deaminase, EC 3.5.4.5
   Cytidine + H2O + H+ => Ammonium + Uridine  (cytosol)
   Genes: CDD1
   Rhea 16069, 16070; KEGG R01878; MetaNetX MNXR97039

38. Uridine kinase  ATPUridine, EC 2.7.1.48, 2.7.1.213
   ATP + Uridine => ADP + H+ + UMP  (cytosol)
   Genes: URK1
   Rhea 16828, 16826; KEGG R00964; MetaNetX MNXR105162

39. Uridine kinase (GTP:Uridine), EC 2.7.1.48
   GTP + Uridine => GDP + H+ + UMP  (cytosol)
   Genes: URK1
   Rhea 27650, 27651; KEGG R00968; MetaNetX MNXR105163

40. Dihydoorotic acid dehydrogenase  irreversible, EC 1.3.99.11
   (S)-Dihydroorotate + O2 => Hydrogen peroxide + Orotate  (cytosol)
   Genes: URA1
   Rhea 15444, 15442; MetaNetX MNXR97426

41. DCMP deaminase, EC 3.5.4.12
   DCMP + H2O + H+ <=> DUMP + Ammonium  (cytosol)
   Genes: DCD1
   Rhea 22925, 22927; KEGG R01663; MetaNetX MNXR97185

42. Thymidylate synthase, EC 2.1.1.45
   DUMP + 5,10-Methylenetetrahydrofolate => 7,8-Dihydrofolate + DTMP  (cytosol)
   Genes: CDC21
   Rhea 12106, 12104; KEGG R02101; MetaNetX MNXR104889

43. Deoxyuridine kinase (ATP:Deoxyuridine), EC 2.7.1.145, 2.7.1.21
   ATP + Deoxyuridine => ADP + DUMP + H+  (cytosol)
   Rhea 28209, 28206; KEGG R02099; MetaNetX MNXR97817

44. DUTP diphosphatase, EC 3.6.1.-, 3.6.1.23, 3.6.1.9
   DUTP + H2O => DUMP + H+ + Diphosphate  (cytosol)
   Genes: DUT1
   Rhea 10251, 10249; KEGG R02100; MetaNetX MNXR97822

45. Orotidine-5'-phosphate decarboxylase, EC 4.1.1.23
   H+ + Orotidine 5'-phosphate => CO2 + UMP  (cytosol)
   Genes: URA3
   Rhea 11597, 11599; KEGG R00965; MetaNetX MNXR102190

46. 3  5  cyclic nucleotide phosphodiesterase, EC 3.1.4.17
   3 5 Cyclic dAMP + H2O => DAMP + H+  (cytosol)
   Genes: PDE2
   MetaNetX MNXR136084

47. 3  5  cyclic nucleotide phosphodiesterase
   3 5 Cyclic IMP + H2O => H+ + IMP  (cytosol)
   Genes: PDE2
   MetaNetX MNXR102423

48. 3',5'-cyclic-nucleotide phosphodiesterase, EC 3.1.4.35, 3.1.4.17
   3',5'-Cyclic GMP + H2O => GMP + H+  (cytosol)
   Genes: PDE2
   Rhea 16957, 16958; KEGG R01234; MetaNetX MNXR100078

49. 3  5  cyclic nucleotide phosphodiesterase
   3 5 Cyclic CMP + H2O => CMP + H+  (cytosol)
   Genes: PDE2
   MetaNetX MNXR102424

50. Thymidine kinase (ATP:thymidine), EC 2.7.1.145, 2.7.1.21
   ATP + Thymidine => ADP + DTMP + H+  (cytosol)
   Rhea 19130, 19132; KEGG R01567; MetaNetX MNXR104885

51. Thioredoxin reductase (NADPH), EC 1.8.1.9, 1.6.4.5
   H+ + NADPH + Oxidized thioredoxin => NADP+ + Reduced thioredoxin  (cytosol)
   Genes: (TRR1 and TRR1) or TRX1 or (TRR1 and TRX2)
   KEGG R02016; MetaNetX MNXR104766

52. Thioredoxin reductase  NADPH, EC 1.8.1.9, 1.6.4.5
   H+ + NADPH + Oxidized thioredoxin => NADP+ + Reduced thioredoxin  (mitochondria)
   Genes: TRR2 and TRX3
   KEGG R02016; MetaNetX MNXR104766

Genes: ADE16, ADE17, ADE2, CYR1, ADE13, ADE12, AMD1, HNT2, URA2, APA2, APA1, FCY1, GUK1, URA7, URA8, URA1, CDD1, URA4, DCD1, PNP1, DUT1, ADE4, ADE8, GUA1, IMD2, IMD3, YAR075W, IMD4, YAR073W, URA3, URA5, URA10, PDE2, PDE1, ADE57, ADE1, ADE6, URK1, CDC21, TRR1, TRX1, TRX2, TRR2, TRX3, DEG1, PUS1, PUS2, PUS4, FUR1